Glucocorticoid Receptor Agonist, Activation leads to Increased apoptosis, decreased fetal/adult Leydig Cells
Key event relationship 1645, AOP-Wiki
Upstream event: Glucocorticoid Receptor Agonist, Activation
Downstream event: Increased apoptosis, decreased fetal/adult Leydig Cells

Part of:
- Glucocorticoid Receptor (GR) Mediated Adult Leydig Cell Dysfunction Leading to Decreased Male Fertility (AOP 64)